EC 2.4.2.8: hypoxanthine phosphoribosyltransferase (BRENDA) (part 1 of 13)
Synonyms: 6-hydroxypurine phosphoribosyltransferase, 6-mercaptopurine phosphoribosyltransferase, 6-oxo PRTase, 6-oxopurine phosphoribosyltransferase, 6-oxopurine PRTase, Cthe_2254, GMP pyrophosphorylase, GPRT, gpT-2, guanine phosphoribosyltransferase, guanine PRTase, guanine-hypoxanthine phosphoribosyltransferase, guanosine 5'-phosphate pyrophosphorylase, guanosine phosphoribosyltransferase, guanylate pyrophosphorylase, guanylic pyrophosphorylase, HGPRT, HGPRTase, HGXPRT, HGXPRTase, HPRT, HPRT1, HPRTJerusalem, HXGPRT, hypoxanthine guanine phosphoribosyltransferase, hypoxanthine guanine xanthine phosphoribosyltransferase, hypoxanthine phosphoribosyltransferase, hypoxanthine PRTase, hypoxanthine-guanine phosphoribosyl transferase, hypoxanthine-guanine phosphoribosyltransferase, hypoxanthine-guanine-xanthine phosphoribosyltransferase, hypoxanthine-xanthine-guanine phosphoribosyltransferase, IMP pyrophosphorylase, IMP-GMP pyrophosphorylase, inosinate pyrophosphorylase, inosine 5'-phosphate pyrophosphorylase, inosine monophosphate:pyrophosphate phosphoribosyltransferase, inosinic acid pyrophosphorylase, inosinic pyrophosphorylase, More, PhHGXPRT, phosphoribosyltransferase, 6-mercaptopurine, phosphoribosyltransferase, hypoxanthine, PhPRT, purine-6-thiol phosphoribosyltransferase, SSO2424, transphosphoribosidase
BRENDA pathways: purine metabolism
KEGG pathways: Biosynthesis of secondary metabolites; Drug metabolism - other enzymes; Purine metabolism
MetaCyc pathways: (aminomethyl)phosphonate degradation; adenine and adenosine salvage I; adenine and adenosine salvage II; adenine and adenosine salvage III; adenine salvage; glyphosate degradation III; guanine and guanosine salvage I; guanine and guanosine salvage II; xanthine and xanthosine salvage

Protein:
- Plasmodium chabaudi, Schizosaccharomyces pombe, Artemia sp., Leishmania donovani, Bos taurus, Plasmodium lophurae, Gallus gallus, Streptomyces cyanogenus, Saccharomyces cerevisiae, Homo sapiens, Mus musculus, Schistosoma mansoni, Tritrichomonas suis, Plasmodium falciparum, Giardia intestinalis, Toxoplasma gondii, Trypanosoma cruzi, Caldanaerobacter subterraneus subsp. tengcongensis, Cricetulus griseus, Mycobacterium tuberculosis, Mycobacterium tuberculosis H37Rv, Rattus norvegicus, Methanococcus voltae, Halobacterium salinarum, Haloferax volcanii, Lontra longicaudis, Sus scrofa, Tursiops truncatus [Walter 1974, Nagy 1977, Montero 1991, Allen 1989, Flaks 1963, Lukens 1957, Schimandle 1987, Veres 1985, Ohe 1980, Schmidt 1979, Gutensohn 1976, Arnold 1971, Hughes 1975, Olsen 1977, Nussbaum 1981, Dovey 1986, Yuan 1990, Muench 1977, Jardim 1997, Xu 1997, Munagala 1998a, Munagala 1998b, Keough 1999, Page 1999, Heroux 2000]
- further papers [Lee 2001, Micheli 2002, Sauve 2003, Somoza 1996, You 2003, Raman 2004, Medrano 2003, Butterworth 2004, Wenck 2004, Raman 2005, Chen 2005, Keough 2005, Zoref-Shani 2003, Zheng 2006, Allegretta 2005, Kalra 2007, Larovere 2007, Mbewe 2007, Kumar 2006, Kinashi 2009, Ceballos-Picot 2009, Keough 2009, Guibinga 2010, Canyuk 2008, Biazus 2009]
- further papers [Baranowska-Bosiacka 2009, Gogia 2011, Garozzo 2010, Hazleton 2012, Seinen 2011, Bowen 1996, Stuer-Lauridsen 1998, Clinch 2013, Barjau Perez-Milicua 2015, Patel 2013, Kang 2013, Lopez-Cruz 2016, Zhang 2023]
- 2 charge variant isoforms with different substrate specificities; Escherichia coli [Miller 1972]
- 3 charge variant forms; Homo sapiens, Rattus norvegicus, Giardia intestinalis, Giardia intestinalis Portland [Smithers 1984, Olsen 1978, Gutensohn 1976, Aldritt 1986]
- Japanese population; Homo sapiens [Yamada 2008]
- Northern elephant seal; Mirounga angustirostris [Barjau Perez-Milicua 2015]
- at least 3 charge variant isoforms; Cricetulus griseus [Olsen 1978, Olsen 1974]
- construction of 4 chimeric enzymes with segments of human and Plasmodium falciparum enzymes; Homo sapiens, Plasmodium falciparum [Sujay Subbayya 2000]
- gene HPRT; Homo sapiens, Mus musculus [Wu 2007, Havla 2009, Bertelli 2009]
- hyperthermophile; Pyrococcus horikoshii [de Souza Dantas 2008]
- in MDCK cells; Cryptosporidium parvum [Doyle 1998]
- inbred strain C57BL/6J; Mus musculus [Keebaugh 2007]
- parasites isolated from rabbits; Leishmania donovani [Shih 1998]
- phosphoribosyltransferases for hypoxanthine and guanine are separate enzymes; Escherichia coli [Hochstadt 1978]
- purified enzyme; Homo sapiens [Wang 2001]
- single gene locus, two alternative-splicing-derived isozymes HXGPRT-I and HXGPRT-II; Toxoplasma gondii [Chaudhary 2005]
- strain LT-2; phosphoribosyltransferases for hypoxanthine and guanine are separate enzymes; Salmonella enterica subsp. enterica serovar Typhimurium [Hochstadt 1978]
- A0A1G4HBT9, PF3D7_1012400 (Q8IJS1); Plasmodium falciparum [Keough 2018]
- adkA (G0LC40); Zobellia galactanivorans, Zobellia galactanivorans CCUG 47099, Zobellia galactanivorans CIP 106680, Zobellia galactanivorans Dsij, Zobellia galactanivorans DSM 12802, Zobellia galactanivorans NCIMB 13871 [Acosta 2020]
- Cthe_2254 (A3DHM7); Acetivibrio thermocellus, Acetivibrio thermocellus DSM 1237 [Argyros 2011]
- gpT-2 (Q97W22); Saccharolobus solfataricus, Saccharolobus solfataricus P2 [Hansen 2014]
- HGPRT (P09383); Schistosoma mansoni [Romanello 2019]
- HGPRT (Q07010); Trypanosoma brucei brucei [Teran 2016]
- hgprt (Q9NJI5) (gene hgprt); Leishmania tarentolae [Monzani 2002]
- HGPRTase (Q27796); Trypanosoma cruzi [Valsecchi 2016]
- HPRT (Q26997); Toxoplasma gondii [Heroux 1999a, Heroux 1999b]
- HPRT1 (P00492); Homo sapiens [Raman 2004, Deng 2010, Keough 2009, Gayathri 2008, Gogia 2011, Mastrangelo 2012, Karnawat 2015, Naesens 2013, Keough 2018, Lopez-Cruz 2016, Spacek 2017, Townsend 2018, Nguyen 2020]
- HPRT1 (P00492) (gene HPRT); Homo sapiens [Ea 2009]
- hpt (A0R593); Mycolicibacterium smegmatis, Mycolicibacterium smegmatis ATCC 700084, Mycolicibacterium smegmatis mc(2)155 [Knejzlik 2020]
- hpt (P0A9M2); Escherichia coli [Eng 2016]
- hpt (P9WHQ9); Mycobacterium tuberculosis, Mycobacterium tuberculosis ATCC 25618, Mycobacterium tuberculosis H37Rv [Patta 2015, Eng 2017]
- Hpt (Q8R7L0); Caldanaerobacter subterraneus subsp. tengcongensis [Chen 2003]
- LACZ (P20035); Plasmodium falciparum [Gayathri 2008, Clinch 2013, Karnawat 2015, Roy 2015a, Roy 2015b]
- lpg1519 (Q5ZVC1); Legionella pneumophila [Zhang 2016]
- PF3D7_1012400 (Q8IJS1); Plasmodium falciparum [Ducati 2017, Opoku 2019, Spacek 2017, Roy 2016]
- TT_C1766 (Q72GT2); Thermus thermophilus, Thermus thermophilus ATCC BAA-163, Thermus thermophilus DSM 7039 [Fateev 2018]
- TTHA0220 (Q5SLS3); Thermus thermophilus, Thermus thermophilus HB8 / ATCC 27634 / DSM 579 [Kanagawa 2010]

References:
[Walter 1974] Walter, R.D.; Koenigk, E. Hypoxanthine-guanine phosphoribosyltransferase and adenine phosphoribosyltransferase from Plasmodium chabaudi, purification and properties (1974), Tropenmed. Parasitol., 25, 227-235.
[Nagy 1977] Nagy, M.; Ribet, A.M. Purification and comparative study of adenine and guanine phosphoribosyltransferases from Schizosaccharomyces pombe (1977), Eur. J. Biochem., 77, 77-85.
[Montero 1991] Montero, C.; Llorente, P. Artemia purine phosphoribosyltransferases. Purification and characterization (1991), Biochem. J., 275, 327-334.
[Allen 1989] Allen, T.; Henschel, E.V.; Coons, T.; Cross, L.; Conley, J.; Ullman, B. Purification and characterization of the adenine phosphoribosyltransferase and hypoxanthine-guanine phosphoribosyltransferase activities from Leishmania donovani (1989), Mol. Biochem. Parasitol., 33, 273-281.
[Flaks 1963] Flaks, J.G. Nucleotide synthesis from 5-phosphoribosylpyrophosphate (1963), Methods Enzymol., 6, 136-158.
[Lukens 1957] Lukens, L.N.; Herrington, K.A. Enzymic formation of 6-mercaptopurine ribotide (1957), Biochim. Biophys. Acta, 24, 432-433.
[Schimandle 1987] Schimandle, C.M.; Mole, L.A.; Sherman, I.W. Purification of hypoxanthine-guanine phosphoribosyltransferase of Plasmodium lophurae (1987), Mol. Biochem. Parasitol., 23, 39-45.
[Smithers 1984] Smithers, G.W.; O'Sullivan, W.J. Hypoxanthine phosphoribosyltransferase from human brain: purification and partial characterization (1984), Biochem. Med., 32, 106-121.
[Olsen 1978] Olsen, A.S.; Milman, G. Hypoxanthine phosphoribosyltransferase from Chinese hamster brain and human erythrocytes (1978), Methods Enzymol., 51, 543-549.
[Hochstadt 1978] Hochstadt, J. Hypoxanthine phosphoribosyltransferase and guanine phosphoribosyltransferase from enteric bacteria (1978), Methods Enzymol., 51, 549-558.
[Veres 1985] Veres, G.; Monostori, E.; Rasko, I. Purification and characterisation of chicken brain hypoxanthine-guanine phosphoribosyltransferase (1985), FEBS Lett., 184, 299-303.
[Ohe 1980] Ohe, T.; Watanabe, Y. Purification and properties of hypoxanthine phosphoribosyltransferase from Streptomyces cyanogenus (1980), Agric. Biol. Chem., 44, 1999-2006.
[Schmidt 1979] Schmidt, R.; Wiegand, H.; Reichert, U. Purification and characterization of the hypoxanthine-guanine phosphoribosyltransferase from Saccharomyces cerevisiae (1979), Eur. J. Biochem., 93, 355-361.
[Gutensohn 1976] Gutensohn, W.; Huber, M.; Jahn, H. Facilitated purification of hypoxanthine phosphoribosyltransferase (1976), Hoppe-Seyler's Z. Physiol. Chem., 357, 1379-1385.
[Arnold 1971] Arnold, W.J.; Kelley, W.N. Human hypoxanthine-guanine phosphoribosyltransferase. Purification and subunit structure (1971), J. Biol. Chem., 246, 7398-7404.
[Olsen 1974] Olsen, A.S.; Milman, G. Chinese hamster hypoxanthine-guanine phosphoribosyltransferase. Purification, structural, and catalytic properties (1974), J. Biol. Chem., 249, 4030-4037.
[Hughes 1975] Hughes, S.H.; Wahl, G.M.; Capecchi, M.R. Purification and characterization of mouse hypoxanthine-guanine phosphoribosyltransferase (1975), J. Biol. Chem., 250, 120-126.
[Olsen 1977] Olsen, A.S.; Milman, G. Human hypoxanthine phosphoribosyltransferase. Purification and properties (1977), Biochemistry, 16, 2501-2505.
[Miller 1972] Miller, R.L.; Ramsey, G.A.; Krenitsky, T.A.; Elion, G.B. Guanine phosphoribosyltransferase from Escherichia coli, specificity and properties (1972), Biochemistry, 11, 4723-4731.
[Nussbaum 1981] Nussbaum, R.L.; Caskey, C.T. Purification and characterization of hypoxanthine-guanine phosphoribosyltransferase from Saccharomyces cerevisiae (1981), Biochemistry, 20, 4584-4590.
[Dovey 1986] Dovey, H.F.; McKerrow, J.H.; Aldritt, S.M.; Wang, C.C. Purification and characterization of hypoxanthine-guanine phosphoribosyltransferase from Schistosoma mansoni. A potential target for chemotherapy (1986), J. Biol. Chem., 261, 944-948.
[Aldritt 1986] Aldritt, S.M.; Wang, C.C. Purification and characterization of guanine phosphoribosyltransferase from Giardia lamblia (1986), J. Biol. Chem., 261, 8528-8533.
[Yuan 1990] Yuan, L.; Craig, S.P.; McKerrow, J.H.; Wang, C.C. The hypoxanthine-guanine phosphoribosyltransferase of Schistosoma mansoni. Further characterization and gene expression in Escherichia coli (1990), J. Biol. Chem., 265, 13528-13532.
[Muench 1977] Muench, H.; Yoshida, A. Purification and characterization of human hypoxanthine/guanine phosphoribosyltransferase (1977), Eur. J. Biochem., 76, 107-112.
[Heroux 1999a] Heroux, A.; White, E.L.; Ross, L.J.; Davis, R.L.; Borhani, D.W. Crystal structure of Toxoplasma gondii hypoxanthine-guanine phosphoribosyltransferase with XMP, pyrophosphate, and two Mg2+ Ions Bound: insights into the catalytic mechanism (1999), Biochemistry, 38, 14495-14506.
[Heroux 1999b] Heroux, A.; White, E.L.; Ross, L.J.; Borhani, D.W. Crystal structures of the Toxoplasma gondii hypoxanthine-guanine phosphoribosyltransferase-GMP and -IMP complexes: comparison of purine binding interactions with the XMP complex (1999), Biochemistry, 38, 14485-14494.
[Jardim 1997] Jardim, A.; Ullman, B. The conserved serine-tyrosine dipeptide in Leishmania donovani hypoxanthine-guanine phosphoribosyltransferase is essential for catalytic activity (1997), J. Biol. Chem., 272, 8967-8973.
[Xu 1997] Xu, Y.; Eads, J.; Sacchettini, J.C.; Grubmeyer, C. Kinetic mechanism of human hypoxanthine-guanine phosphoribosyltransferase: rapid phosphoribosyl transfer chemistry (1997), Biochemistry, 36, 3700-3712.
[Munagala 1998a] Munagala, N.R.; Chin, M.S.; Wang, C.C. Steady-state kinetics of the hypoxanthine-guanine-xanthine phosphoribosyltransferase from Tritrichomonas foetus: the role of threonine-47 (1998), Biochemistry, 37, 4045-4051.
[Doyle 1998] Doyle, P.S.; Kanaani, J.; Wang, C.C. Hypoxanthine, guanine, xanthine phosphoribosyltransferase activity in Cryptosporidium parvum (1998), Exp. Parasitol., 89, 9-15.
[Munagala 1998b] Munagala, N.R.; Wang, C.C. Altering the purine specificity of hypoxanthine-guanine-xanthine phosphoribosyltransferase from Tritrichomonas foetus by structure-based point mutations in the enzyme protein (1998), Biochemistry, 37, 16612-16619.
[Shih 1998] Shih, S.; Hwang, H.Y.; Carter, D.; Stenberg, P.; Ullman, B. Localization and targeting of the Leishmania donovani hypoxanthine-guanine phosphoribosyltransferase to the glycosome (1998), J. Biol. Chem., 273, 1534-1541.
[Keough 1999] Keough, D.T.; Ng, A.L.; Winzor, D.J.; Emmerson, B.T.; de Jersey, J. Purification and characterization of Plasmodium falciparum hypoxanthine-guanine-xanthine phosphoribosyltransferase and comparison with the human enzyme (1999), Mol. Biochem. Parasitol., 98, 29-41.
[Page 1999] Page, J.P.; Munagala, N.R.; Wang, C.C. Point mutations in the guanine phosphoribosyltransferase from Giardia lamblia modulate pyrophosphate binding and enzyme catalysis (1999), Eur. J. Biochem., 259, 565-571.
[Sujay Subbayya 2000] Sujay Subbayya, I.N.; Sukumaran, S.; Shivashankar, K.; Balaram, H. Unusual substrate specificity of a chimeric hypoxanthine-guanine phosphoribosyltransferase containing segments from the Plasmodium falciparum and human enzymes (2000), Biochem. Biophys. Res. Commun., 272, 596-602.
[Heroux 2000] Heroux, A.; White, E.L.; Ross, L.J.; Kuzin, A.P.; Borhani, D.W. Substrate deformation in a hypoxanthine-guanine phosphoribosyltransferase ternary complex: the structural basis for catalysis (2000), Structure Fold. Des., 8, 1309-1318.
[Wang 2001] Wang, F.; Shi, W.; Nieves, E.; Angeletti, R.H.; Schramm, V.L.; Grubmeyer, C. A transition-state analogue reduces protein dynamics in hypoxanthine-guanine phosphoribosyltransferase (2001), Biochemistry, 40, 8043-8054.
[Lee 2001] Lee, C.C.; Medrano, F.J.; Craig, S.P., 3rd; Eakin, A.E. Investigation of the functional role of active site loop II in a hypoxanthine phosphoribosyltransferase (2001), Biochim. Biophys. Acta, 1537, 63-70.
[Monzani 2002] Monzani, P.S.; Alfonzo, J.D.; Simpson, L.; Oliva, G.; Thiemann, O.H. Cloning, characterization and preliminary crystallographic analysis of Leishmania hypoxanthine-guanine phosphoribosyltransferase (2002), Biochim. Biophys. Acta, 1598, 3-9.
[Micheli 2002] Micheli, V.; Gathof, B.S.; Rocchigiani, M.; Jacomelli, G.; Sestini, S.; Peruzzi, L.; Notarantonio, L.; Cerboni, B.; Hayek, G.; Pompucci, G. Biochemical and molecular study of mentally retarded patient with partial deficiency of hypoxanthine-guanine phosphoribosyltransferase (2002), Biochim. Biophys. Acta, 1587, 45-52.
[Sauve 2003] Sauve, A.A.; Cahill, S.M.; Zech, S.G.; Basso, L.A.; Lewandowicz, A.; Santos, D.S.; Grubmeyer, C.; Evans, G.B.; Furneaux, R.H.; Tyler, P.C.; McDermott, A.; Girvin, M.E.; Schramm, V.L. Ionic States of Substrates and Transition State Analogues at the Catalytic Sites of N-Ribosyltransferases (2003), Biochemistry, 42, 5694-5705.
[Somoza 1996] Somoza, J.R.; Chin, M.S.; Wang, C.C.; Fletterick, R.J. Crystal structure of the hypoxanthine-guanine-xanthine phosphoribosyltransferase from the protozoan parasite Tritrichomonas foetus (1996), Biochemistry, 35, 7032-7040.
[You 2003] You, D.; Chen, Q.; Liang, Y.; An, J.; Li, R.; Gu, X.; Luo, M.; Su, X.D. Protein preparation, crystallization and preliminary X-ray crystallographic studies of a thermostable hypoxanthine-guanine phosphoribosyltransferase from Thermoanaerobacter tengcongensis (2003), Acta Crystallogr. Sect. D, 59, 1863-1865.
[Raman 2004] Raman, J.; Sumathy, K.; Anand, R.P.; Balaram, H. A non-active site mutation in human hypoxanthine guanine phosphoribosyltransferase expands substrate specificity (2004), Arch. Biochem. Biophys., 427, 116-122.
[Medrano 2003] Medrano, F.J.; Wenck, M.A.; Eakin, A.E.; Craig, S.P., 3rd Functional roles for amino acids in active site loop II of a hypoxanthine phosphoribosyltransferase (2003), Biochim. Biophys. Acta, 1650, 105-116.
[Butterworth 2004] Butterworth, A.C.; Medrano, F.J.; Eakin, A.E.; Craig, S.P., 3rd Saturation mutagenesis, complement selection, and steady-state kinetic studies illuminate the roles of invariant residues in active site loop I of the hypoxanthine phosphoribosyltransferase from Trypanosoma cruzi (2004), Biochim. Biophys. Acta, 1699, 87-94.
[Wenck 2004] Wenck, M.A.; Medrano, F.J.; Eakin, A.E.; Craig, S.P. Steady-state kinetics of the hypoxanthine phosphoribosyltransferase from Trypanosoma cruzi (2004), Biochim. Biophys. Acta, 1700, 11-18.
[Raman 2005] Raman, J.; Ashok, C.S.; Subbayya, S.I.; Anand, R.P.; Selvi, S.T.; Balaram, H. Plasmodium falciparum hypoxanthine guanine phosphoribosyltransferase. Stability studies on the product-activated enzyme (2005), FEBS J., 272, 1900-1911.
[Chen 2005] Chen, Q.; Liang, Y.; Su, X.; Gu, X.; Zheng, X.; Luo, M. Alternative IMP binding in feedback inhibition of hypoxanthine-guanine phosphoribosyltransferase from Thermoanaerobacter tengcongensis (2005), J. Mol. Biol., 348, 1199-1210.
[Keough 2005] Keough, D.T.; Brereton, I.M.; de Jersey, J.; Guddat, L.W. The crystal structure of free human hypoxanthine-guanine phosphoribosyltransferase reveals extensive conformational plasticity throughout the catalytic cycle (2005), J. Mol. Biol., 351, 170-181.
[Zoref-Shani 2003] Zoref-Shani, E.; Bromberg, Y.; Hirsch, J.; Feinstein, S.; Frishberg, Y.; Sperling, O. A novel point mutation (I137T) in the conserved 5-phosphoribosyl-1-pyrophosphate binding motif of hypoxanthine-guanine phosphoribosyltransferase (HPRTJerusalem) in a variant of Lesch-Nyhan syndrome (2003), Mol. Genet. Metab., 78, 158-161.
[Chen 2003] Chen, Q.; You, D.; Hu, M.; Gu, X.; Luo, M.; Lu, S. Cloning, purification, and characterization of thermostable hypoxanthine-guanine phosphoribosyltransferase from Thermoanaerobacter tengcongensis (2003), Protein Expr. Purif., 32, 239-245.
[Zheng 2006] Zheng, K.C.; Yalowich, J.C.; Kagan, V.E.; Keohavong, P. Increased mutant frequencies in the HPRT gene locus of leukemia HL-60 cells treated with succinylacetone (2006), Cell Biol. Toxicol., 22, 361-370.
[Allegretta 2005] Allegretta, M.; Ardell, S.K.; Sullivan, L.M.; Jacobson, S.; Mortreux, F.; Wattel, E.; Albertini, R.J. HPRT mutations, TCR gene rearrangements, and HTLV-1 integration sites define in vivo T-cell clonal lineages (2005), Environ. Mol. Mutagen., 45, 326-337.
[Chaudhary 2005] Chaudhary, K.; Donald, R.G.; Nishi, M.; Carter, D.; Ullman, B.; Roos, D.S. Differential localization of alternatively spliced hypoxanthine-xanthine-guanine phosphoribosyltransferase isoforms in Toxoplasma gondii (2005), J. Biol. Chem., 280, 22053-22059.
[Kalra 2007] Kalra, S.; Paul, M.K.; Balaram, H.; Mukhopadhyay, A.K. Application of HPLC to study the kinetics of a branched bi-enzyme system consisting of hypoxanthine-guanine phosphoribosyltransferase and xanthine oxidase - an important biochemical system to evaluate the efficiency of the anticancer drug 6-mercaptopurine (2007), J. Chromatogr. B, 850, 7-14.
[Wu 2007] Wu, C.H.; Lai, H.M.; Yang, M.C.; Liaw, C.C.; Chang, S.J.; Ko, Y.C.; Chen, C.J. Identification of a new single-nucleotide mutation on the hypoxanthine-guanine phosphoribosyltransferase gene from 983 cases with gout in Taiwan (2007), J. Rheumatol., 34, 794-797.
[Larovere 2007] Larovere, L.E.; ONeill, J.P.; Randall, M.; Fairbanks, L.D.; Guelbert, N.; Czornyj, L.; de Kremer, R.D. Hypoxanthine-guanine phosphoribosyltransferase deficiency: biochemical and molecular findings in six Argentine patients (2007), Nucleosides Nucleotides Nucleic Acids, 26, 255-258.
[Mbewe 2007] Mbewe, B.; Chibale, K.; McIntosh, D.B. Purification of human malaria parasite hypoxanthine guanine xanthine phosphoribosyltransferase (HGXPRT) using immobilized Reactive Red 120 (2007), Protein Expr. Purif., 52, 153-158.
[Kumar 2006] Kumar, P.R.; Mohankumar, M.N.; Hamza, V.Z.; Jeevanram, R.K. Dose-rate effect on the induction of HPRT mutants in human G0 lymphocytes exposed in vitro to gamma radiation (2006), Radiat. Res., 165, 43-50.
[de Souza Dantas 2008] de Souza Dantas, D.; Ramos Dos Santos, C.; Guimaraes Pereira, G.A.; Medrano, F.J. Biochemical and structural characterization of the hypoxanthine-guanine-xanthine phosphoribosyltransferase from Pyrococcus horikoshii (2008), Biochim. Biophys. Acta, 1784, 953-960.
[Keebaugh 2007] Keebaugh, A.C.; Sullivan, R.T.; Thomas, J.W. Gene duplication and inactivation in the HPRT gene family (2007), Genomics, 89, 134-142.
[Kinashi 2009] Kinashi, Y.; Suzuki, M.; Masunaga, S.; Ono, K. Bystander effect-induced mutagenicity in HPRT locus of CHO cells following BNCT neutron irradiation: characteristics of point mutations by sequence analysis (2009), Appl. Radiat. Isot., 67, S325-S327.
[Ea 2009] Ea, H.K.; Bardin, T.; Jinnah, H.A.; Aral, B.; Liote, F.; Ceballos-Picot, I. Severe gouty arthritis and mild neurologic symptoms due to F199C, a newly identified variant of the hypoxanthine guanine phosphoribosyltransferase (2009), Arthritis Rheum., 60, 2201-2204.
[Deng 2010] Deng, H.; Callender, R.; Schramm, V.L.; Grubmeyer, C. Pyrophosphate activation in hypoxanthine-guanine phosphoribosyltransferase with transition state analogue (2010), Biochemistry, 49, 2705-2714.
[Havla 2009] Havla, J.B.; Hill, C.E.; Abdel-Rahman, S.Z.; Richter, E. Evaluation of the mutagenic effects of myosmine in human lymphocytes using the HPRT gene mutation assay (2009), Food Chem. Toxicol., 47, 237-241.
[Ceballos-Picot 2009] Ceballos-Picot, I.; Mockel, L.; Potier, M.C.; Dauphinot, L.; Shirley, T.L.; Torero-Ibad, R.; Fuchs, J.; Jinnah, H.A. Hypoxanthine-guanine phosphoribosyl transferase regulates early developmental programming of dopamine neurons: implications for Lesch-Nyhan disease pathogenesis (2009), Hum. Mol. Genet., 18, 2317-2327.
[Bertelli 2009] Bertelli, M.; Alushi, B.; Veicsteinas, A.; Jinnah, H.A.; Micheli, V. Gene expression and mRNA editing of serotonin receptor 2C in brains of HPRT gene knock-out mice, an animal model of Lesch-Nyhan disease (2009), J. Clin. Neurosci., 16, 1061-1063.
[Keough 2009] Keough, D.T.; Hockova, D.; Holy, A.; Naesens, L.M.; Skinner-Adams, T.S.; Jersey, J.; Guddat, L.W. Inhibition of hypoxanthine-guanine phosphoribosyltransferase by acyclic nucleoside phosphonates: a new class of antimalarial therapeutics (2009), J. Med. Chem., 52, 4391-4399.
[Guibinga 2010] Guibinga, G.H.; Hsu, S.; Friedmann, T. Deficiency of the housekeeping gene hypoxanthine-guanine phosphoribosyltransferase (HPRT) dysregulates neurogenesis (2010), Mol. Ther., 18, 54-62.
[Yamada 2008] Yamada, Y.; Nomura, N.; Yamada, K.; Wakamatsu, N.; Kaneko, K.; Fujimori, S. Molecular analysis of hypoxanthine guanine phosphoribosyltransferase (HPRT) deficiencies: novel mutations and the spectrum of Japanese mutations (2008), Nucleosides Nucleotides Nucleic Acids, 27, 570-574.
[Canyuk 2008] Canyuk, B.; E-Wan, A.; Keawwijit, W.; Nualnoi, T.; Sirisatean, L.; Tansakul, P.; Tanthana, C. The role for glutamic acid at position 196 in human hypoxanthine phosphoribosyltransferase (HPRT) as investigated using site-directed mutagenesis (2008), Nucleosides Nucleotides Nucleic Acids, 27, 894-899.
[Biazus 2009] Biazus, G.; Schneider, C.Z.; Palma, M.S.; Basso, L.A.; Santos, D.S. Hypoxanthine-guanine phosphoribosyltransferase from Mycobacterium tuberculosis H37Rv: cloning, expression, and biochemical characterization (2009), Protein Expr. Purif., 66, 185-190.
[Gayathri 2008] Gayathri, P.; Sujay Subbayya, I.; Ashok, C.; Senthamizh Selvi, T.; Balaram, H.; Murthy, M. Crystal structure of a chimera of human and Plasmodium falciparum hypoxanthine guanine phosphoribosyltransferases provides insights into oligomerization (2008), Proteins, 73, 1010-1020.
[Baranowska-Bosiacka 2009] Baranowska-Bosiacka, I.; Dziedziejko, V.; Safranow, K.; Gutowska, I.; Marchlewicz, M.; Dolegowska, B.; Rac, M.E.; Wiszniewska, B.; Chlubek, D. Inhibition of erythrocyte phosphoribosyltransferases (APRT and HPRT) by Pb2+: a potential mechanism of lead toxicity (2009), Toxicology, 259, 77-83.
[Kanagawa 2010] Kanagawa, M.; Baba, S.; Ebihara, A.; Shinkai, A.; Hirotsu, K.; Mega, R.; Kim, K.; Kuramitsu, S.; Sampei, G.; Kawai, G. Structures of hypoxanthine-guanine phosphoribosyltransferase (TTHA0220) from Thermus thermophilus HB8 (2010), Acta Crystallogr. Sect. F, 66, 893-898.
[Gogia 2011] Gogia, S.; Balaram, H.; Puranik, M. Hypoxanthine guanine phosphoribosyltransferase distorts the purine ring of nucleotide substrates and perturbs the pKa of bound xanthosine monophosphate (2011), Biochemistry, 50, 4184-4193.
[Garozzo 2010] Garozzo, R.; Sortino, M.A.; Vancheri, C.; Condorelli, D.F. Antiproliferative effects induced by guanine-based purines require hypoxanthine-guanine phosphoribosyltransferase activity (2010), Biol. Chem., 391, 1079-1089.
[Hazleton 2012] Hazleton, K.Z.; Ho, M.C.; Cassera, M.B.; Clinch, K.; Crump, D.R.; Rosario, I.; Merino, E.F.; Almo, S.C.; Tyler, P.C.; Schramm, V.L. Acyclic immucillin phosphonates: second-generation inhibitors of Plasmodium falciparum hypoxanthine-guanine-xanthine phosphoribosyltransferase (2012), Chem. Biol., 19, 721-730.
[Seinen 2011] Seinen, M.; De Boer, N.; Smid, K.; Van Asseldonk, D.; Bouma, G.; Van Bodegraven, A.; Peters, G. Allopurinol enhances the activity of hypoxanthine-guanine phosphoribosyltransferase in inflammatory bowel disease patients during low-dose thiopurine therapy: Preliminary data of an ongoing series (2011), Nucleosides Nucleotides Nucleic Acids, 30, 1085-1090.
[Mastrangelo 2012] Mastrangelo, L.; Kim, J.E.; Miyanohara, A.; Kang, T.H.; Friedmann, T. Purinergic signaling in human pluripotent stem cells is regulated by the housekeeping gene encoding hypoxanthine guanine phosphoribosyltransferase (2012), Proc. Natl. Acad. Sci. USA, 109, 3377-3382.
[Hansen 2014] Hansen, M.R.; Jensen, K.S.; Rasmussen, M.S.; Christoffersen, S.; Kadziola, A.; Jensen, K.F. Specificities and pH profiles of adenine and hypoxanthine-guanine-xanthine phosphoribosyltransferases (nucleotide synthases) of the thermoacidophile archaeon Sulfolobus solfataricus (2014), Extremophiles, 18, 179-187.
[Bowen 1996] Bowen, T.L.; Lin, W.C.; Whitman, W.B. Characterization of guanine and hypoxanthine phosphoribosyltransferases in Methanococcus voltae (1996), J. Bacteriol., 178, 2521-2526.
[Stuer-Lauridsen 1998] Stuer-Lauridsen, B.; Nygaard, P. Purine salvage in two halophilic archaea: characterization of salvage pathways and isolation of mutants resistant to purine analogs (1998), J. Bacteriol., 180, 457-463.
[Argyros 2011] Argyros, D.A.; Tripathi, S.A.; Barrett, T.F.; Rogers, S.R.; Feinberg, L.F.; Olson, D.G.; Foden, J.M.; Miller, B.B.; Lynd, L.R.; Hogsett, D.A.; Caiazza, N.C. High ethanol titers from cellulose by using metabolically engineered thermophilic, anaerobic microbes (2011), Appl. Environ. Microbiol., 77, 8288-8294.
[Clinch 2013] Clinch, K.; Crump, D.R.; Evans, G.B.; Hazleton, K.Z.; Mason, J.M.; Schramm, V.L.; Tyler, P.C. Acyclic phosph(on)ate inhibitors of Plasmodium falciparum hypoxanthine-guanine-xanthine phosphoribosyltransferase (2013), Bioorg. Med. Chem., 21, 5629-5646.
[Karnawat 2015] Karnawat, V.; Gogia, S.; Balaram, H.; Puranik, M. Differential distortion of purine substrates by human and Plasmodium falciparum hypoxanthine-guanine phosphoribosyltransferase to catalyse the formation of mononucleotides (2015), ChemPhysChem, 16, 2172-2181.
[Barjau Perez-Milicua 2015] Barjau Perez-Milicua, M.; Zenteno-Savin, T.; Crocker, D.E.; Gallo-Reynoso, J.P. Hypoxanthine-guanine phosphoribosyltransferase and inosine 5-monophosphate dehydrogenase activities in three mammalian species: aquatic (Mirounga angustirostris), semi-aquatic (Lontra longicaudis annectens) and terrestrial (Sus scrofa) (2015), Front. Physiol., 6, 212.
[Patel 2013] Patel, M.B.; Kumar, S.P.; Valand, N.N.; Jasrai, Y.T.; Menon, S.K. Synthesis and biological evaluation of cationic fullerene quinazolinone conjugates and their binding mode with modeled Mycobacterium tuberculosis hypoxanthine-guanine phosphoribosyltransferase enzyme (2013), J. Mol. Model., 19, 3201-3217.
[Zhang 2016] Zhang, N.; Gong, X.; Lu, M.; Chen, X.; Qin, X.; Ge, H. Crystal structures of Apo and GMP bound hypoxanthine-guanine phosphoribosyltransferase from Legionella pneumophila and the implications in gouty arthritis (2016), J. Struct. Biol., 194, 311-316.
[Roy 2015a] Roy, S.; Nagappa, L.K.; Prahladarao, V.S.; Balaram, H. Kinetic mechanism of Plasmodium falciparum hypoxanthine-guanine-xanthine phosphoribosyltransferase (2015), Mol. Biochem. Parasitol., 204, 111-120.
[Roy 2015b] Roy, S.; Karmakar, T.; Prahlada Rao, V.S.; Nagappa, L.K.; Balasubramanian, S.; Balaram, H. Slow ligand-induced conformational switch increases the catalytic rate in Plasmodium falciparum hypoxanthine guanine xanthine phosphoribosyltransferase (2015), Mol. Biosyst., 11, 1410-1424.
[Naesens 2013] Naesens, L.; Guddat, L.W.; Keough, D.T.; van Kuilenburg, A.B.; Meijer, J.; Vande Voorde, J.; Balzarini, J. Role of human hypoxanthine guanine phosphoribosyltransferase in activation of the antiviral agent T-705 (favipiravir) (2013), Mol. Pharmacol., 84, 615-629.
[Kang 2013] Kang, T.H.; Park, Y.; Bader, J.S.; Friedmann, T. The housekeeping gene hypoxanthine guanine phosphoribosyltransferase (HPRT) regulates multiple developmental and metabolic pathways of murine embryonic stem cell neuronal differentiation (2013), PLoS ONE, 8, e74967.
[Patta 2015] Patta, P.; Martinelli, L.; Rotta, M.; Abbadi, B.; Santos, D.; Basso, L. Mode of action of recombinant hypoxanthine-guanine phosphoribosyltransferase from Mycobacterium tuberculosis (2015), RSC Adv., 5, 74671-74683.
[Keough 2018] Keough, D.T.; Rejman, D.; Pohl, R.; Zbornikova, E.; Hockova, D.; Croll, T.; Edstein, M.D.; Birrell, G.W.; Chavchich, M.; Naesens, L.M.J.; Pierens, G.K.; Brereton, I.M.; Guddat, L.W. Design of Plasmodium vivax hypoxanthine-guanine phosphoribosyltransferase inhibitors as potential antimalarial therapeutics (2018), ACS Chem. Biol., 13, 82-90 .
[Fateev 2018] Fateev, I.V.; Sinitsina, E.V.; Bikanasova, A.U.; Kostromina, M.A.; Tuzova, E.S.; Esipova, L.V.; Muravyova, T.I.; Kayushin, A.L.; Konstantinova, I.D.; Esipov, R.S. Thermophilic phosphoribosyltransferases Thermus thermophilus HB27 in nucleotide synthesis (2018), Beilstein J. Org. Chem., 14, 3098-3105 .
[Ducati 2017] Ducati, R.G.; Firestone, R.S.; Schramm, V.L. Kinetic isotope effects and transition state structure for hypoxanthine-guanine-xanthine phosphoribosyltransferase from Plasmodium falciparum (2017), Biochemistry, 56, 6368-6376 .
[Valsecchi 2016] Valsecchi, W.M.; Cousido-Siah, A.; Defelipe, L.A.; Mitschler, A.; Podjarny, A.; Santos, J.; Delfino, J.M. The role of the C-terminal region on the oligomeric state and enzymatic activity of Trypanosoma cruzi hypoxanthine phosphoribosyl transferase (2016), Biochim. Biophys. Acta, 1864, 655-666 .
[Eng 2017] Eng, W.S.; Keough, D.T.; Hockova, D.; Winzor, D.J.; Guddat, L.W. Oligomeric state of hypoxanthine-guanine phosphoribosyltransferase from Mycobacterium tuberculosis (2017), Biochimie, 135, 6-14 .
[Opoku 2019] Opoku, F.; Govender, P.P.; Pooe, O.J.; Simelane, M.B.C. Evaluating iso-mukaadial acetate and ursolic acid acetate as Plasmodium falciparum hypoxanthine-guanine-xanthine phosphoribosyltransferase inhibitors (2019), Biomolecules, 9, 861 .
[Eng 2016] Eng, W.; Hockova, D.; Spacek, P.; Baszczynski, O.; Janeba, Z.; Naesens, L.; Keough, D.; Guddat, L. Crystal structures of acyclic nucleoside phosphonates in complex with Escherichia coli hypoxanthine phosphoribosyltransferase (2016), ChemistrySelect, 1, 6267-6276 .
[Acosta 2020] Acosta, J.; Del Arco, J.; Del Pozo, M.L.; Herrera-Tapias, B.; Clemente-Suarez, V.J.; Berenguer, J.; Hidalgo, A.; Fernandez-Lucas, J. Hypoxanthine-guanine phosphoribosyltransferase/adenylate kinase from Zobellia galactanivorans a bifunctional catalyst for the synthesis of nucleoside-5-mono-, di- and triphosphates (2020), Front. Bioeng. Biotechnol., 8, 677 .
[Lopez-Cruz 2016] Lopez-Cruz, R.I.; Crocker, D.E.; Gaxiola-Robles, R.; Bernal, J.A.; Real-Valle, R.A.; Lugo-Lugo, O.; Zenteno-Savin, T. Plasma hypoxanthine-guanine phosphoribosyl transferase activity in bottlenose dolphins contributes to avoiding accumulation of non-recyclable purines (2016), Front. Physiol., 7, 213 .
[Knejzlik 2020] Knejzlik, Z.; Herkommerova, K.; Hockova, D.; Pichova, I. Hypoxanthine-guanine phosphoribosyltransferase is dispensable for Mycobacterium smegmatis viability (2020), J. Bacteriol., 202, e00710-19 .
[Spacek 2017] Spacek, P.; Keough, D.T.; Chavchich, M.; Dracinsky, M.; Janeba, Z.; Naesens, L.; Edstein, M.D.; Guddat, L.W.; Hockova, D. Synthesis and evaluation of asymmetric acyclic nucleoside bisphosphonates as inhibitors of Plasmodium falciparum and human hypoxanthine-guanine-(xanthine) phosphoribosyltransferase (2017), J. Med. Chem., 60, 7539-7554 .
[Romanello 2019] Romanello, L.; Zeraik, A.E.; de Freitas Fernandes, A.; Torini, J.R.; Bird, L.E.; Nettleship, J.E.; Rada, H.; Reddivari, Y.; Owens, R.J.; Serrao, V.H.B.; DeMarco, R.; Brandao-Neto, J.; Pereira, H.D. In vitro and in vivo characterization of the multiple isoforms of Schistosoma mansoni hypoxanthine-guanine phosphoribosyltransferases (2019), Mol. Biochem. Parasitol., 229, 24-34 .
[Townsend 2018] Townsend, M.H.; Felsted, A.M.; Burrup, W.; Robison, R.A.; O'Neill, K.L. Examination of hypoxanthine guanine phosphoribosyltransferase as a biomarker for colorectal cancer patients (2018), Mol. Cell. Oncol., 5, e1481810 .
[Nguyen 2020] Nguyen, K.V.; Naviaux, R.K.; Nyhan, W.L. Lesch-Nyhan disease I. Construction of expression vectors for hypoxanthine-guanine phosphoribosyltransferase (HGprt) enzyme and amyloid precursor protein (APP) (2020), Nucleosides Nucleotides Nucleic Acids, 39, 905-922 .
[Roy 2016] Roy, S.; Karmakar, T.; Nagappa, L.K.; Prahlada Rao, V.S.; Balasubramanian, S.; Balaram, H. Role of W181 in modulating kinetic properties of Plasmodium falciparum hypoxanthine guanine xanthine phosphoribosyltransferase (2016), Proteins, 84, 1658-1669 .
[Teran 2016] Teran, D.; Hockova, D.; Cesnek, M.; Zikova, A.; Naesens, L.; Keough, D.T.; Guddat, L.W. Crystal structures and inhibition of Trypanosoma brucei hypoxanthine-guanine phosphoribosyltransferase (2016), Sci. Rep., 6, 35894 .
[Zhang 2023] Zhang, L.; Kiruba, G.S.M.; Lee, J.K. Gas-phase studies of hypoxanthine-guanine-(xanthine) phosphoribosyltransferase (HG(X)PRT) substrates (2023), J. Org. Chem., 88, 6816-6826.